MNXR169689: reaction in the MetaNetX namespace

Reaction: (9Z)-octadecenoate + L-isoleucine = N-(9Z-octadecenoyl)-L-isoleucine + H2O
Mass and charge balanced.

The same reaction in each source database:
- Rhea 51456: N-(9Z-octadecenoyl)-L-isoleucine + H2O = L-isoleucine + (9Z)-octadecenoate
